BMF
Organism: Homo sapiens
Identifier: Q96LC9
Protein name: Bcl-2-modifying factor

Regulation collected from pathway and interaction resources:
DYNLL2 (Dynein light chain 2, cytoplasmic) inhibits BMF [Cui2007, HINT, HPRD, LMPID, SPIKE, Wang; PMID 14561217, 34462553, 11546872, 20889982, 12209154]
MAPK1 (Mitogen-activated protein kinase 1) activates BMF [HPRD, PhosphoSite, REACH, RLIMS-P, SIGNOR, Sparser, iPTMnet; PMID 22258404, 28548464]
MAPK8 (Mitogen-activated protein kinase 8) activates BMF [ACSN, Cui2007, HPRD, HPRD-phos, InnateDB, PhosphoPoint, PhosphoSite, SIGNOR, SPIKE, Wang, iPTMnet; PMID 12591950, 18222916]
FOXP3 (Forkhead box protein P3) regulates transcription of BMF [HTRIdb; PMID 20554955]
STAT6 (Signal transducer and activator of transcription 6) regulates transcription of BMF [PAZAR; PMID 21828071]
hsa-miR-221 targets the mRNA of BMF [miR2Disease, miRDeathDB, miRTarBase, miRecords, ncRDeathDB; PMID 20388802, 19671867]
hsa-miR-221* targets the mRNA of BMF [miRDeathDB, ncRDeathDB; PMID 20388802, 19671867]
hsa-miR-125b targets the mRNA of BMF [miRDeathDB, miRTarBase, miRecords, ncRDeathDB; PMID 19471102]
hsa-miR-125b-1-3p targets the mRNA of BMF [miRDeathDB, ncRDeathDB; PMID 19471102]
hsa-miR-125b-2* targets the mRNA of BMF [miRDeathDB, ncRDeathDB; PMID 19471102]
hsa-miR-197 targets the mRNA of BMF [miRTarBase, ncRDeathDB; PMID 24488097]
hsa-miR-197-5p targets the mRNA of BMF [ncRDeathDB; PMID 24488097]
hsa-miR-34c-5p targets the mRNA of BMF [ncRDeathDB; PMID 22370637]
Phosphorylation at Ser74 by MAPK1 [HPRD, PhosphoSite, REACH, RLIMS-P, SIGNOR, Sparser; PMID 22258404, 28548464]; MAPK8 [HPRD, KEA, PhosphoSite; PMID 12591950]
Phosphorylation at Ser77 by MAPK1 [HPRD, PhosphoSite, REACH, RLIMS-P, SIGNOR, Sparser; PMID 22258404, 28548464]; MAPK8 [HPRD, KEA, PhosphoSite; PMID 12591950]
Binding partners, no direction known: DYNLL1 [HINT, HuRI, LMPID; PMID 14561217, 20889982]; PDCL2 [SPIKE; PMID 11483992]; TFIP11 [HuRI, IntAct; PMID 25416956, 31515488, 32296183]

Intercellular roles and location: intracellular
NetPath pathways: T Cell Receptor (TCR)